yozO
Bacillus subtilis 168, DBTBS 4.1

Genes
Genes Synonyms Direction Genome position Function COG ID
yozO
- 2099446..2099790

 

Operon evidence: downstream gene is on the opposite strand
Reference: Cao M, et al. (2002)

Promoters

Binding factor Regulation Location Absolute position Binding seq.(cis-element) Experimental evidence
SigW Promoter ND 2099959..2099997 AATATTGAAACTTTTTTCTCTATATGTGCGTATTACTTG Cao M, et al. (2002): HM AR DB
Cao M, et al. (2002): AR

Terminator

Terminator sequence Absolute position Position from stop codon Free energy [kcal/mol] Downstream of
TGATGAGCCAGCCGTTCAAAAAATGGTTAGGCTTTTTTTATATATAAA
     >>>>>>>>>>>     <<<<<<<<<<<<
2099408..2099435
11..38
-14.1
yozO
